A KEGG ortholog group

Functional classification
KEGG Orthology (KO) > Not Included in Pathway or Brite > Unclassified: metabolism > Enzymes with EC numbers
Enzymes > 1. Oxidoreductases > 1.4  Acting on the CH-NH2 group of donors > 1.4.3  With oxygen as acceptor > 1.4.3.27  this ortholog

Name of this ortholog: homospermidine oxidase
KEGG ortholog K26346
Symbol: HSO
EC: 1.4.3.27

References
Zakaria MM et al. Insights into polyamine metabolism: homospermidine is double-oxidized in two discrete steps by a single copper-containing amine oxidase in pyrrolizidine alkaloid biosynthesis. Plant Cell 34:2364-2382 (2022) doi:10.1093/plcell/koac068
